Reconstruction the sex determination regulatory pathway involving amhr2
Dose-dependent role of AMH and AMHR2 signaling in male differentiation and regulation of sex determination in Spotted knifejaw (Oplegnathus punctatus) with X1X1X2X2/X1X2Y chromosome system. Haixia Zhao, et al. Cell Commun Signal. 2025;23(NA). PMC11786412, F7

Reconstruction the sex determination regulatory pathway involving amhr2. A The dosage compensation effect of amhr2 in male and female gonads. Amh secreted by Spotted knifejaw germ cells binds to amhr2 on supporting cell membranes, driving sex differentiation. In males, amhr2y on the Y chromosome promotes the synthesis of multiple receptor variants (amhr2ay, amhr2by, amhr2cy), while females synthesize only amhr2a from the X chromosome. Dosage compensation effect highlights the role of amhr2 in promoting male sex differentiation. B Sex determination regulatory pathway of Spotted knifejaw. The amh/amhr2 system is positioned upstream in the Sex determining pathway. In male, amhr2 has three mRNA transcripts (amhr2ay, amhr2by, amhr2cy), while females have one (amhr2a). Amhr2 expression in male testes significantly boosts male-associated gene expression (sox9b, dmrt1), enhancing testosterone synthesis and promoting male sex differentiation. Similarly, Amhr2 expression in females boosts female-associated gene expression (wnt4, foxl2), leading to estrogen synthesis and facilitating female sex differentiation

Possible Homo sapiens genes, matched automatically to the figure's text: AMHR2, AMH, WNT4, DMRT1, HSD11B2
